stearoyl-CoA 9-desaturase
EC 1.14.19.1
Class: Oxidoreductases > Acting on paired donors, with incorporation or reduction of molecular oxygen > With oxidation of a pair of donors resulting in the reduction of O2 to two molecules of water
Systematic name: stearoyl-CoA,ferrocytochrome-b5:oxygen oxidoreductase (9,10-dehydrogenating)
Also called: Delta9-desaturase; acyl-CoA desaturase; fatty acid desaturase; stearoyl-CoA, hydrogen-donor:oxygen oxidoreductase

[Reaction]
* stearoyl-CoA + 2 ferrocytochrome b5 + O2 + 2 H+ = oleoyl-CoA + 2 ferricytochrome b5 + 2 H2O

[Reactions in KEGG]
* Palmitoyl-CoA + 2 Ferrocytochrome b5 + Oxygen + 2 H+ <=> Palmitoleoyl-CoA + 2 Ferricytochrome b5 + 2 H2O (R12173)
* Stearoyl-CoA + 2 Ferrocytochrome b5 + Oxygen + 2 H+ <=> Oleoyl-CoA + 2 Ferricytochrome b5 + 2 H2O (R02222)

[Substrates]
* stearoyl-CoA; ferrocytochrome b5; O2; H+

[Products]
* oleoyl-CoA; ferricytochrome b5; H2O

[Pathways]
* Biosynthesis of unsaturated fatty acids (map01040)

[Comment]
* An iron protein. The rat liver enzyme is an enzyme system involving cytochrome b5 and EC 1.6.2.2, cytochrome-b5 reductase. The ferricytochrome b5 produced is reduced by NADH and cytochrome-b5 reductase (EC 1.6.2.2).

[Orthologs]
* stearoyl-CoA desaturase (Delta-9 desaturase) (SCD, desC, K00507): human SCD, SCD5; budding yeast OLE1

[History]
* EC 1.14.19.1 created 1972 as EC 1.14.99.5, modified 1986, modified 2000, transferred 2000 to EC 1.14.19.1, modified 2003

[References]
* FULCO AJ and BLOCH K. COFACTOR REQUIREMENTS FOR THE FORMATION OF DELTA-9-UNSATURATED FATTY ACIDS IN MYCOBACTERIUM PHLEI. J Biol Chem 239:993-7 (1964) PMID:14167617
* Oshino N et al. Electron-transfer mechanism associated with fatty acid desaturation catalyzed by liver microsomes. Biochim Biophys Acta 128:13-27 (1966) PMID:4382040
* Oshino N et al. A function of cytochrome b5 in fatty acid desaturation by rat liver microsomes. J Biochem (Tokyo) 69:155-67 (1971) PMID:5543646
* Strittmatter P et al. Purification and properties of rat liver microsomal stearyl coenzyme A desaturase. Proc Natl Acad Sci U S A 71:4565-9 (1974) PMID:4373719
